lithium sulfate
Rattus norvegicus, Comparative Toxicogenomics Database, MeSH C054097

Lithium sulfate affects the expression of mRNA:
- Nefh (PMID 22954530)
